Cacna1a (MGI:MGI:109482)
Organism: Mus musculus
Type: Gene Ontology causal activity model

Annotated activities:
- Oprm1 has G protein-coupled opioid receptor activity; part of G protein-coupled opioid receptor signaling pathway (part of transmission of nerve impulse; occurs in pons; occurs in corpus striatum; occurs in medulla oblongata; occurs in cerebral cortex) [genetic interaction: PMID 6933569]
- Cstl1 has cysteine-type peptidase activity; directly positively regulates (+) receptor ligand activity; input Penk; part of signaling receptor ligand precursor processing [direct assay, mutant phenotype: PMID 12869695]
- Cacna1a has high voltage-gated calcium channel activity; occurs in Purkinje cell; occurs in cerebellar cortex [mutant phenotype: PMID 12040045]
- Cacna1a has high voltage-gated calcium channel activity; occurs in cerebellum; occurs in granule cell [mutant phenotype: PMID 11344116]
- Cacna1a has high voltage-gated calcium channel activity; causally upstream of, negative effect (-) receptor ligand activity [mutant phenotype: PMID 12065603, PMID 1686215, PMID 8100981]
- Cacna1a has high voltage-gated calcium channel activity; occurs in dorsal root ganglion; occurs in neuron [mutant phenotype: PMID 11718712]
- Cacna1a has high voltage-gated calcium channel activity; occurs in levator auris longus; occurs in motor neuron [mutant phenotype: PMID 12624181]
- Cacna1a has high voltage-gated calcium channel activity; occurs in Purkinje cell; occurs in cerebellum [mutant phenotype: PMID 9742139]
- Cacna1a has high voltage-gated calcium channel activity; occurs in diaphragm; occurs in motor neuron [mutant phenotype: PMID 12624181]
- Cacna1a has high voltage-gated calcium channel activity [genetic interaction: PMID 11756409]
- Cacna1a has high voltage-gated calcium channel activity; occurs in chromaffin cell [mutant phenotype: PMID 12065603]
- Cacna1a has high voltage-gated calcium channel activity; occurs in superior olivary nucleus [mutant phenotype: PMID 15548652]
- Cacna1a has high voltage-gated calcium channel activity; occurs in motor neuron; occurs in phrenic nerve [mutant phenotype: PMID 12624181]
- Cacna1a acts causally upstream of or within regulation of membrane potential (occurs in thalamus) [mutant phenotype: PMID 12151514]
- Cacna1a acts causally upstream of or within sulfur amino acid biosynthetic process (occurs in caudate nucleus) [mutant phenotype: PMID 1485534]
- Cacna1a acts causally upstream of or within regulation of axonogenesis [mutant phenotype: PMID 572084]
- Cacna1a acts causally upstream of or within regulation of membrane potential (occurs in cerebellar cortex) [mutant phenotype: PMID 12401561]
- Cacna1a acts causally upstream of or within regulation of hormone levels [mutant phenotype: MGI:MGI:85368]
- Cacna1a acts causally upstream of or within cerebellar Purkinje cell differentiation (occurs in cerebellum; results in acquisition of features of Purkinje cell) [mutant phenotype: PMID 10630211]
- Cacna1a acts causally upstream of or within intracellular chloride ion homeostasis (occurs in cerebellum; occurs in Purkinje cell) [mutant phenotype: PMID 10899223]
- Cacna1a acts causally upstream of or within cerebellar Purkinje cell differentiation (occurs in cerebellum Purkinje cell layer; results in acquisition of features of Purkinje cell) [mutant phenotype: PMID 1306163]
- Cacna1a acts causally upstream of or within sulfur amino acid biosynthetic process (occurs in cerebellum) [mutant phenotype: PMID 1485534]
- Cacna1a acts causally upstream of or within neuromuscular process controlling balance [mutant phenotype: PMID 4799944]
- Cacna1a acts causally upstream of or within synaptic transmission, glutamatergic (occurs in cerebellum) [mutant phenotype: PMID 14973254]
- Cacna1a acts causally upstream of or within neuromuscular synaptic transmission (occurs in diaphragm) [mutant phenotype: PMID 10686170]
- Cacna1a acts causally upstream of or within regulation of acetylcholine secretion, neurotransmission [mutant phenotype: PMID 10686170, PMID 12624181]
- Cacna1a acts causally upstream of or within calcium ion transport [mutant phenotype: PMID 12827191]
- Cacna1a acts causally upstream of or within rhythmic synaptic transmission [mutant phenotype: PMID 16474392]
- Cacna1a acts causally upstream of or within central nervous system neuron differentiation (occurs in locus coeruleus; results in acquisition of features of noradrenergic cell) [mutant phenotype: PMID 6945603]
- Cacna1a acts causally upstream of or within calcium-ion regulated exocytosis (occurs in chromaffin cell) [mutant phenotype: PMID 12065603]
- Cacna1a acts causally upstream of or within response to pain [mutant phenotype: PMID 11718712]
- Cacna1a acts causally upstream of or within intracellular chloride ion homeostasis (occurs in brain) [mutant phenotype: PMID 8565963]
- Cacna1a acts causally upstream of or within neuromuscular synaptic transmission (occurs in phrenic nerve) [mutant phenotype: PMID 10686170]
- Cacna1a acts causally upstream of or within regulation of membrane potential (occurs in cerebral cortex) [mutant phenotype: PMID 10670432]
- Cacna1a acts causally upstream of or within regulation of membrane potential (occurs in hippocampus CA1) [mutant phenotype: PMID 1355109]
- Cacna1a acts causally upstream of or within vestibular nucleus development (results in development of medial vestibular nucleus) [mutant phenotype: PMID 8719615]
- Cacna1a acts causally upstream of or within glucose homeostasis [mutant phenotype: PMID 8957685]
- Cacna1a acts causally upstream of or within behavioral response to pain [mutant phenotype: PMID 16890369]
- Cacna1a acts causally upstream of or within regulation of hormone levels (occurs in cerebellum; input Trh) [mutant phenotype: PMID 8957685]
- Cacna1a acts causally upstream of or within chemical synaptic transmission (occurs in cerebellar cortex) [mutant phenotype: PMID 12040045]
- Cacna1a acts causally upstream of or within chemical synaptic transmission (occurs in nucleus of trapezoid body) [mutant phenotype: PMID 15548652]
- Cacna1a acts causally upstream of or within neuromuscular process [genetic interaction: PMID 10630211]
- Cacna1a acts causally upstream of or within sulfur amino acid biosynthetic process (occurs in cerebral cortex) [mutant phenotype: PMID 1485534]
- Cacna1a acts causally upstream of or within nervous system process [mutant phenotype: PMID 6462226]
- Cacna1a acts causally upstream of or within calcium ion transport (occurs in Purkinje cell; occurs in cerebellum) [mutant phenotype: PMID 9857013]
- Cacna1a acts causally upstream of or within synapse assembly (occurs in cerebellum; occurs in Purkinje cell) [mutant phenotype: PMID 10336181]
- Cacna1a acts causally upstream of or within negative regulation of hormone biosynthetic process [mutant phenotype: PMID 11182254]
- Cacna1a acts causally upstream of or within adult walking behavior [mutant phenotype: PMID 13950100]
- Cacna1a acts causally upstream of or within receptor clustering [mutant phenotype: PMID 12624181]
- Cacna1a acts causally upstream of or within sulfur amino acid biosynthetic process (occurs in hippocampus) [mutant phenotype: PMID 1485534]
- Cacna1a acts causally upstream of or within regulation of calcium ion-dependent exocytosis [direct assay: PMID 8632762]
- Cacna1a acts causally upstream of or within spinal cord motor neuron differentiation (occurs in spinal cord; results in acquisition of features of motor neuron) [mutant phenotype: PMID 17156092]
- Cacna1a acts causally upstream of or within central nervous system neuron differentiation (occurs in locus coeruleus; results in acquisition of features of CNS neuron (sensu Vertebrata)) [mutant phenotype: PMID 6945603]
- Cacna1a acts causally upstream of or within cerebellar molecular layer development (results in development of cerebellum molecular layer) [mutant phenotype: PMID 7697385]
- Cacna1a acts causally upstream of or within regulation of hormone levels (occurs in brainstem; input Trh) [mutant phenotype: PMID 8957685]
- Cacna1a acts causally upstream of or within transmission of nerve impulse [mutant phenotype: PMID 1355109]
- Cacna1a acts causally upstream of or within membrane depolarization (occurs in Purkinje cell; occurs in cerebellum) [mutant phenotype: PMID 10908603]
- Cacna1a acts causally upstream of or within not synaptic transmission, GABAergic [mutant phenotype: PMID 10322048]
- Cacna1a acts causally upstream of or within musculoskeletal movement, spinal reflex action [mutant phenotype: PMID 11718712]
- Cacna1a acts causally upstream of or within dendrite morphogenesis (occurs in Purkinje cell; occurs in cerebellum) [mutant phenotype: PMID 14973254]
- Cacna1a acts causally upstream of or within cerebellar Purkinje cell layer development (results in development of cerebellum Purkinje cell layer) [mutant phenotype: PMID 1306163]
- Cacna1a acts causally upstream of or within regulation of membrane potential (occurs in hippocampus) [mutant phenotype: PMID 1572065]
- Cacna1a acts causally upstream of or within synaptic transmission, glutamatergic (occurs in thalamus) [mutant phenotype: PMID 10322048]
- Cacna1a acts causally upstream of or within regulation of membrane potential (occurs in cerebellum) [mutant phenotype: PMID 9857013]
- Cacna1a acts causally upstream of or within gamma-aminobutyric acid signaling pathway (occurs in brain) [mutant phenotype: PMID 8565963]
- Cacna1a acts causally upstream of or within negative regulation of neuron apoptotic process (occurs in cerebellum Purkinje cell layer) [mutant phenotype: PMID 4941467, PMID 8929530]
- Cacna1a acts causally upstream of or within chemical synaptic transmission (occurs in hippocampus CA1) [mutant phenotype: PMID 10611370]
- Cacna1a acts causally upstream of or within neuron-neuron synaptic transmission [mutant phenotype: PMID 16540584]
- Cacna1a acts causally upstream of or within positive regulation of cytosolic calcium ion concentration (occurs in adrenal medulla chromaffin cell) [direct assay: PMID 8632762]
- Cacna1a acts causally upstream of or within gamma-aminobutyric acid secretion (occurs in cerebral cortex; occurs in CNS neuron (sensu Vertebrata)) [mutant phenotype: PMID 10670432]
- Cacna1a acts causally upstream of or within regulation of hormone levels (occurs in spinal cord; input Trh) [mutant phenotype: PMID 8229069]
- Cacna1a acts causally upstream of or within membrane depolarization (occurs in hippocampus CA3; occurs in pyramidal neuron) [mutant phenotype: PMID 8158221]
- Cacna1a acts causally upstream of or within negative regulation of neuron apoptotic process (occurs in cerebellum internal granule cell layer) [mutant phenotype: PMID 8929530]
- Cacna1a acts causally upstream of or within cerebellum maturation (results in maturation of cerebellum) [mutant phenotype: PMID 11344116]
- Cacna1a acts causally upstream of or within membrane depolarization (occurs in dorsal root ganglion; occurs in neuron) [mutant phenotype: PMID 11718712]
- Cacna1a acts causally upstream of or within calcium ion-regulated exocytosis of neurotransmitter (occurs in CNS neuron (sensu Vertebrata); occurs in cerebral cortex) [mutant phenotype: PMID 10670432]
- Cacna1a has protein binding; input Cacnb3 [physical interaction: PMID 10328888]
- Cacna1a has protein binding; input Cacnb4 [physical interaction: PMID 10328888]
- Cacna1a has protein binding; input Cacnb2 [physical interaction: PMID 10328888]
- Cacna1a has protein binding; input Cacnb1 [physical interaction: PMID 10328888]
- Penk has receptor ligand activity; directly positively regulates (+) G protein-coupled opioid receptor activity; part of G protein-coupled opioid receptor signaling pathway (part of transmission of nerve impulse; occurs in pons; occurs in corpus striatum; occurs in medulla oblongata; occurs in cerebral cortex) [direct assay, mutant phenotype: PMID 6933569]
- Cck has receptor ligand activity; occurs in cerebellum; occurs in telencephalon; part of cholecystokinin signaling pathway [mutant phenotype, physical interaction: PMID 8100981, PMID 8876222]
- Sst has receptor ligand activity; occurs in cerebellum; occurs in telencephalon; part of somatostatin signaling pathway [mutant phenotype: PMID 11780120, PMID 8100981]
- Cacna1a has voltage-gated calcium channel activity; occurs in Purkinje cell; occurs in cerebellum [mutant phenotype: PMID 10611370, PMID 9614225]
- Cacna1a has voltage-gated calcium channel activity [mutant phenotype: PMID 12827191]
- Cacna1a has voltage-gated calcium channel activity; occurs in adrenal medulla chromaffin cell [direct assay: PMID 8632762]
- Cacna1a has voltage-gated calcium channel activity; occurs in cerebellum; occurs in granule cell [mutant phenotype: PMID 10611370]
- Cacna1a has voltage-gated calcium channel activity; occurs in CNS neuron (sensu Vertebrata); occurs in thalamus [mutant phenotype: PMID 12151514]
Other statements:
- Cacna1a (located in dendrite (part of spinal cord ventral horn; part of motor neuron)) [direct assay: PMID 15451373]
- Cacna1a (located in neuronal cell body (part of motor neuron; part of spinal cord ventral horn)) [direct assay: PMID 15451373]
- Cacna1a (part of voltage-gated calcium channel complex) [direct assay: PMID 10328888]
- calcium ion transport (occurs in cerebellum) [mutant phenotype: PMID 9614225]
- calcium ion transport (occurs in cerebellum) [mutant phenotype: PMID 9857013]
- dendrite morphogenesis (occurs in cerebellum) [mutant phenotype: PMID 10336181]
- dendrite morphogenesis (occurs in cerebellum) [mutant phenotype: PMID 11160387]
- high voltage-gated calcium channel activity (occurs in cerebellar cortex) [mutant phenotype: PMID 12040045]
- high voltage-gated calcium channel activity (occurs in cerebellar cortex) [mutant phenotype: PMID 12401561]
- high voltage-gated calcium channel activity (occurs in cerebellum) [mutant phenotype: PMID 10908603]
- synapse assembly (occurs in cerebellum) [mutant phenotype: PMID 14973254]
- voltage-gated calcium channel activity (occurs in cerebellum) [mutant phenotype: PMID 9857013]